EC 2.6.1.13: ornithine aminotransferase (BRENDA) (part 5 of 5)
Reaction: L-ornithine + a 2-oxo carboxylate = L-glutamate 5-semialdehyde + an L-amino acid

pH optimum:
- each half-reaction has its own kinetic profile with different effects of pH: for the first one, the reaction rate is maximal in the range pH 8.0-10.0, for the second one, it peaks at pH 6.0-8.5; Rattus norvegicus [Ginguay 2017]
- 7.3; Gallus gallus [Kim 1985]
- 7.3 (liver enzyme); Salmo trutta [Ginguay 2017]
- 7.4; Ancylostoma ceylanicum [Sharma 1988]
- 7.4 (assay at); Plasmodium falciparum [Jortzik 2010]
- 7.5; Mus musculus [Burcham 1988]
- 7.5 (assay at); Corynebacterium glutamicum [Hao 2016]
- 7.5 (liver enzyme); Mus musculus [Ginguay 2017]
- 7.6; Aspergillus nidulans [Stevens 1973]
- 7.6-8 (enzyme from eye retina); Homo sapiens [Ginguay 2017]
- 7.8; Rattus norvegicus [Burcham 1988]
- 7.8-8.15 (liver enzyme); Rattus norvegicus [Ginguay 2017]
- 8; Bos taurus, Clavibacter michiganensis subsp. sepedonicus, Schistosoma mansoni, Rattus norvegicus, Homo sapiens, Vigna aconitifolia, Cucurbita pepo [Park 1985, Yasuda 1980a, Goldberg 1979, Matsuzawa 1974, Ohura 1982, Sekhar 2007, Stranska 2008, Ginguay 2017]
- 8 (assay at); Homo sapiens, Rattus norvegicus, Toxoplasma gondii [Ravikumar 2008, Ravi Kumar 2009, Astegno 2017, Montioli 2019, Montioli 2017]
- 8 (kidney enzyme and enzyme from small intestine); Rattus norvegicus [Ginguay 2017]
- 8-8.1; Bos taurus [Shiono 1981]
- 8-8.5; Schistosoma mansoni, Fasciola hepatica [Goldberg 1980]
- 8.15; Rattus norvegicus [Peraino 1972]
- 8.5; Nippostrongylus brasiliensis, Lysinibacillus sphaericus [Sharma 1988, Yasuda 1979]
- 8.8; Pisum sativum [Stranska 2010, Ginguay 2017]

pH range:
- 7-9 (pH 7.0: about 50% of activity maximum, pH 9.0: about 60% of activity maximum); Homo sapiens [Ohura 1982]

Temperature optimum:
- 22 °C (assay at room temperature); Corynebacterium glutamicum [Hao 2016]
- 25 °C; Vigna aconitifolia [Sekhar 2007]
- 25 °C (assay at); Homo sapiens [Montioli 2019, Montioli 2017]
- 37 °C (assay at); Rattus norvegicus, Manduca sexta, Homo sapiens, Mus musculus, Plasmodium falciparum, Toxoplasma gondii [Strecker 1965, Peraino 1972, Boernke 1981, Rosenthal 1990, Ohura 1982, Burcham 1988, Kito 1978, Ravikumar 2008, Ravi Kumar 2009, Jortzik 2010, Astegno 2017]
- 43 °C; Pisum sativum [Stranska 2010]
- 45 °C; Fasciola hepatica [Goldberg 1980]
- 55 °C; Schistosoma mansoni [Goldberg 1980, Goldberg 1979]
- 70 °C; Bacillus sp. (in: Bacteria) [Jhee 1995]

Temperature range:
- 15-75 °C (temperature range, profile overview); Toxoplasma gondii [Astegno 2017]

pI:
- 6.3 (calculated); Agaricus bisporus [Wagemaker 2007]
- 7.5 (calculated); Pinus sylvestris [Canas 2008]

pH stability:
- 6.8-8 (equally stable at pH 6.8 and pH 8.0); Rattus norvegicus [Kalita 1976]

Thermal stability:
- 46 °C (Tm of the apo-hOAT enzyme); Homo sapiens [Montioli 2017]
- 48.8 °C (Tm of wild-type enzyme in complex with pyridoxamine 5-phosphate); Homo sapiens [Montioli 2019]
- 55 °C (purified recombinant enzyme, pH 8.0, 10 min, stable up to); Toxoplasma gondii [Astegno 2017]
- 58 °C (temperature at which 50% of the activity is retained upon 30 min); Pisum sativum [Stranska 2010]
- 60.1 °C (Tm of enzyme mutant R180T in complex with pyridoxamine 5-phosphate); Homo sapiens [Montioli 2019]
- 65 °C (purified recombinant enzyme, pH 8.0, 10 min, loss of 50% activity); Toxoplasma gondii [Astegno 2017]
- 65 °C (stable up to); Clavibacter michiganensis subsp. sepedonicus [Yasuda 1980a]
- 66 °C (pH 7.5, 15 min, 85% loss of activity, 60 min, 96% loss of activity); Rattus norvegicus [Kalita 1976]
- 67 °C (Tm of the free wild-type enzyme); Homo sapiens [Montioli 2019]
- 67 °C (Tm of the holo-hOAT enzyme); Homo sapiens [Montioli 2017]
- 72.6 °C (Tm of enzyme mutant R180T in complex with PLP); Homo sapiens [Montioli 2019]
- 80 °C (purified recombinant enzyme, pH 8.0, 10 min, inactivation); Toxoplasma gondii [Astegno 2017]

Stability:
- 2-mercaptoethanol or DTT stabilizes; Manduca sexta [Rosenthal 1990]
- activity of the purified enzyme is preserved by addition of pyridoxal 5'-phosphate; Rattus norvegicus [Strecker 1965]
- pyridoxal 5'-phosphate is required during solubilization and purification; Schistosoma mansoni [Goldberg 1979]
- pyridoxal 5'-phosphate slightly increases heat stability; Clavibacter michiganensis subsp. sepedonicus [Yasuda 1980a]
- pyridoxal 5'-phosphate stabilizes; Rattus norvegicus [Strecker 1965]
- stability enhanced by presence of DTT and glycerol; Cucurbita pepo [Lu 1975]
- unlike holo-hOAT, apo-hOAT is prone to unfolding and aggregation under physiological conditions. Under physiological conditions the apo-tetramer is slightly less prone to unfolding and aggregation than the apo-dimer; Homo sapiens [Montioli 2017]

Storage:
- -15°C, pH 6-8, 0.01 M potassium phosphate buffer, about 20% loss of activity after 4 months; Rattus norvegicus [Kalita 1976]
- -15°C, rat liver homogenate in sucrose or phosphate solution, stable for some weeks; Rattus norvegicus [Strecker 1965]
- -20°C, 50 mM potassium phosphate buffer, pH 8, 5 mM 2-oxoglutarate, 0.02 mM pyridoxal phosphate, 90-100% retention of activity after 1 month; Homo sapiens [Ohura 1982]
- -60°C, long-term storage is best as a pellet under liquid-saturated ammonium sulfate; Manduca sexta [Rosenthal 1990]
- 1°C, sharp loss in activity, especially in absence of free pyridoxal phosphate and mercaptans; Manduca sexta [Rosenthal 1990]

Crystal structure:
- complexed to gabaculine and L-canaline, hanging drop vapor diffusion method; Homo sapiens [Shah 1997]
- complexed with 5-fluoromethylornithine, hanging drop vapor diffusion method; Homo sapiens [Storici 1999]
- crystal structure analysis; Homo sapiens [Ginguay 2017]
- hanging drop vapor diffusion method; Rattus norvegicus, Homo sapiens [Marcovic-Housley 1987, Shen 1998]
- homology modeling of crystal structure and flexible docking studies. G106 and K256 are the important residues in binding; Vigna aconitifolia [Sekhar 2007]
- human OAT is crystallized as a recombinant protein obtained by expression of the entire gene in Escherichia coli, the packing of the dimers in the crystal yields a hexameric quaternary structure in which 3 dimers are arranged to form about one turn of a right-handed superhelix, OAT is also crystallized in the presence of L-canaline and gabaculine, co-crystallization of OAT with (2S, 5S)-5-fluoromethylornithine; Homo sapiens [Stranska 2008]
- the three-dimensional crystal structure of Plasmodium falciparum OAT at 2.3 A resolution is reported. The overall structure is very similar to that of the human OAT. In plasmodial OAT, the loop involved in substrate binding contains two cysteine residues, which are lacking in human OAT; Plasmodium falciparum [Jortzik 2010]

Cloning:
- a recombinant seedling OAT is obtained by cDNA expression in Escherichia coli and its substrate specificity is measured, the enzyme is found to be strictly specific for L-ornithine showing practically no activity with putrescine, 1,3-diamimopropane and 4-aminobutyrate; Pisum sativum [Stranska 2008]
- calmodulin-binding peptide fusion protein; Plasmodium falciparum [Gafan 2001]
- expressed in Escherichia coli; Homo sapiens [Markova 2005]
- expressed in Escherichia coli as a His-tagged fusion protein; Pisum sativum [Stranska 2010]
- expression in Escherichia coli; Vigna aconitifolia, Pinus sylvestris [Sekhar 2007, Canas 2008]
- expression of the entire human gene in Escherichia coli; Homo sapiens [Stranska 2008]
- fusion with maltose binding protein; Homo sapiens [Storici 1999]
- gene TaOAT-5AL, located on chromosome 5, DNA and amino acid sequence determination and analysis, sequence alignment between genomic DNA and its corresponding cDNA obtains a total of ten exons and nine introns, the three genes have 87.68 and 87.18% identity at the gDNA and cDNA levels, respectively, genetic structure, and phylogenetic tree. Two transcript variants of TaOAT-5AL are revealed, named TaOAT-5AL-1 and TaOAT-5AL-2 and characterized by 1497 bp and 1287 bp in cDNA length, respectively. Compared to TaOAT-5AL-2, TaOAT-5AL-1 contains an additional 120-bp insertion encompassing an in-frame stop codon, which resulted in a premature protein. The additional insertion is genotypically confirmed by sequencing results from six cultivars. The TaOAT-5AL-1 gene transcript variant contains in-frame stop codon that causes the incomplete translation of protein. Recombinant overexpression of TaOAT-AL-2 in Triticum aestivum plants, recombinant expression of C-terminally GFP-tagged enzyme in Triticum aestivum plants in mitochondria, quantitative reverse transcription PCR (qRT-PCR) analysis; Triticum aestivum [Anwar 2020]
- gene TaOAT-5BL, located on chromosome 5, DNA and amino acid sequence determination and analysis, sequence alignment between genomic DNA and its corresponding cDNA obtains a total of ten exons and nine introns, the three genes have 87.68 and 87.18% identity at the gDNA and cDNA levels, respectively, genetic structure and phylogenetic tree, recombinant overexpression in Triticum aestivum plants, recombinant expression of C-terminally GFP-tagged enzyme in triticum aestivum plants in mitochondria quantitative reverse transcription PCR (qRT-PCR) analysis; Triticum aestivum [Anwar 2020]
- gene TaOAT-5DL, located on chromosome 5, DNA and amino acid sequence determination and analysis, sequence alignment between genomic DNA and its corresponding cDNA obtains a total of ten exons and nine introns, the three genes have 87.68 and 87.18% identity at the gDNA and cDNA levels, respectively, genetic structure and phylogenetic tree, recombinant overexpression in Triticum aestivum plants, recombinant expression of C-terminally GFP-tagged enzyme in triticum aestivum plants in mitochondria, quantitative reverse transcription PCR (qRT-PCR) analysis; Triticum aestivum [Anwar 2020]
- it is believed that there is only one gene for OAT, pseudo-genes are not transcribed or lead to non-functional proteins, DNA and amino acid sequence comparisons and phylogenetic analysis; Pisum sativum, Vigna aconitifolia, Geukensia demissa, Mus musculus, Rattus norvegicus, Plasmodium falciparum, Bos taurus, Oryctolagus cuniculus, Salmo trutta [Ginguay 2017]
- it is believed that there is only one gene for OAT, pseudo-genes are not transcribed or lead to non-functional proteins, DNA and amino acid sequence comparisons and phylogenetic analysis, genetic organization and localization of OAT genes, overview; Homo sapiens [Ginguay 2017]
- mothbean enzyme is expressed in Escherichia coli; Vigna aconitifolia [Stranska 2008]
- Nicotiana plumbaginifolia plants overexpressing OAT from Arabidopsis synthesize more proline than the control plants and show a higher biomass and a higher germination rate under osmotic stress conditions; Arabidopsis thaliana [Stranska 2008]
- recombinant enzyme expression in Escherichia coli strain BL21(DE3)pLysS; Homo sapiens [Montioli 2017]
- recombinant expression of His-tagged wild-type and mutant enzymes in Escherichia coli strain BL21(DE3) Codon Plus; Toxoplasma gondii [Astegno 2017]
- recombinant expression of mutant R180T enzyme in CHO-K1 cells; Homo sapiens [Montioli 2019]
- recombinant expression of wild-type and mutant enzymes in Corynebacterium glutamincum strain 1006, subcloning in Escherichia coli strain DH5alpha; Corynebacterium glutamicum [Hao 2016]

Purification:
- Hitrap Q anion exchange chromatography; Homo sapiens, Xenopus sp. [Wang 2007]
- homogeneity; Lysinibacillus sphaericus, Bacillus sp. (in: Bacteria), Mus musculus [Yasuda 1980b, Jhee 1995, Lim 1998]
- partial; Rattus norvegicus, Bos taurus, Aspergillus nidulans, Homo sapiens, Brassica juncea [Strecker 1965, Shiono 1981, Stevens 1973, Daune 1988, Ohura 1982, Madan 2000]
- recombinant enzyme 9.6fold from Escherichia coli strain BL21(DE3)pLysS by anion exchange chromatography, ultrafiltration, and gel filtration, followed by another step of ultrafiltration; Homo sapiens [Montioli 2017]
- recombinant His-tagged wild-type and mutant enzymes from Escherichia coli strain BL21(DE3) Codon Plus by nickel affinity chromatography and ultarfiltration; Toxoplasma gondii [Astegno 2017]
- recombinant protein; Vigna aconitifolia [Sekhar 2007]
- using Ni-NTA chromatography; Pisum sativum [Stranska 2010]

Application:
- agriculture (expression of enzyme in Oryza sativa, transgenic plants are significantly taller than control, and more resistant to high salinity and drought); Arabidopsis thaliana [Wu 2005]
- analysis (development of two new continuous, coupled assays for ornithine-delta-aminotransferase (OAT) that are more sensitive than previous methods, measure activity in real time, and can be carried out in multi-well plates for convenience and high throughput. The first assay is based on the reduction of DELTA1-pyrroline-5-carboxylate (P5C), generated from ornithine by OAT, using human pyrroline 5-carboxylate reductase 1, which results in the concomitant oxidation of NADH to NAD+. This procedure is three times more sensitive than previous methods, and is suitable for the study of small molecules as inhibitors or inactivators of OAT or as a method to determine OAT activity in unknown samples. The second method involves the detection of L-glutamate, produced during the regeneration of the cofactor PLP of OAT by an unamplified modification of the commercially available Amplex® Red L-glutamate detection kit (Life Technologies). This assay is recommended for the determination of the substrate activity of small molecules against OAT); Homo sapiens [Juncosa 2013]
- biotechnology (genetic engineering of plants for increased production of the osmoprotectant proline, transgenic plants overexpressing OAT display enhanced tolerance to salt and drought due to increased proline content); Cucurbita pepo, Oryza sativa, Nicotiana plumbaginifolia, Pisum sativum, Arabidopsis thaliana, Vigna aconitifolia [Stranska 2008]
- diagnostics (OAT may be a potential biomarker for the diagnosis and therapeutic outcome monitoring of non-small cell lung cancer (NSCLC). Relationship between OAT mRNA expression and clinicopathological features in patients with NSCLC, overview); Homo sapiens [Liu 2019]
- diagnostics (the standardization of the enzyme kinetics can be extended to detect enzyme activity in patients of gyrate atrophy of choroid and retina with hyperornithinemia by studying the OAT activity); Rattus norvegicus [Ravi Kumar 2009]
- drug development (because TgOAT possesses parasite-specific structural features as well as differing substrate specificity from its human homologue, it is an attractive target for anti-toxoplasmosis inhibitor design that can be exploited for chemotherapeutic intervention); Toxoplasma gondii [Astegno 2017]
- drug development (human OAT as a potential target for development of new therapeutic drugs, OAT holds a significant scientific interest because of its association with gyrate atrophy, a recessive hereditary genetic dissorder leading to progressive loss of vision and eventually blindness in humans); Homo sapiens [Stranska 2008]
- drug development (human OAT is recognized as a potential target for chemotherapeutic drug development, in a study performed to evaluate the effect of selective blocking of mitosis in human cancer cells, OAT is identified as a protein, which binds the antimitotic drug diazonamide A and it has a role in regulating mitotic cell division); Homo sapiens [Stranska 2008]
- medicine (before puberty, ornithine aminotransferase expression is similar between female and male kidneys whereas from puberty until adulthood ornithine aminotransferase expression increases in the female kidney, becoming 2.5fold higher than in the male kidney. This sex-differential expression of ornithine aminotransferase is associated with a sex-specific distribution of enzyme along the corticopapillary axis and within the nephron. Ornithine aminotransferase is three- to fourfold more expressed in the female than the male cortex. In males, enzyme is highly expressed in the medulla, mainly in the thick ascending limbs. Renal enzyme distribution in orchidectomized mice resembles that in the females. Ovariectomy does not influence enzyme expression. Ornithine aminotransferase is naturally downregulated in the presence of testosterone); Mus musculus [Levillain 2007]
- medicine (in rats, a liver portacaval shunt causes a marked decrease in glutamine synthetase activity and an increase in ornithine aminotransferase activity. The glutamine synthetase and ornithine aminotransferase proteins maintain their location in the perivenous cells, indicating that there is no generalized loss of perivenous hepatocytes, but rather, there is a significant alteration in the expression of these proteins and hence metabolism in this cell population); Rattus norvegicus [da Silva 2013]
- medicine (inhibition of OAT may represent a therapeutic strategy in treatment of non-small cell lung cancer (NSCLC)); Homo sapiens [Liu 2019]
- medicine (patient with gyrate atrophy of the choroid and retina, mutation G237D, responds to vitamin B6 medication); Homo sapiens [Ohkubo 2005]
- medicine (pharmacological doses of testosterone down-regulate level of enzyme protein. Variations of levels of enzyme are strongly correlated with testosteronemia. Orchidectomy increases renal level of enzyme protein. Effects are reversed by injecting physiological doses of testosterone into castrated male animals); Mus musculus [Levillain 2005]
- medicine (potential utility of OAT inhibitors for the treatment of cancer); Homo sapiens [Ginguay 2017]
- medicine (role in mitotic cell division and target for chemotherapeutic drug development); Homo sapiens, Xenopus sp. [Wang 2007]
- medicine (transgenic mice that specifically overexpress human ornithine aminotransferase in the liver, kidneys and intestine exhibit higher enzyme activity in the liver than wild-type, but there are no differences in kinetic parameters between wild-type and transgenic animal. Ornithine aminotransferase overexpression decreases plasma and liver ornithine concentrations but does not affect glutamine or arginine homeostasis. There is an inverse relationship between ornithine levels and enzyme activity); Mus musculus, Homo sapiens [Ventura 2009]

Names used:
- delta OAT; Arabidopsis thaliana, Nicotiana benthamiana [Senthil-Kumar 2012]
- delta-OAT; Arabidopsis thaliana [Wu 2005]
- delta-ornithine aminotransferase; Homo sapiens [Montioli 2019]
- deltaOAT; Triticum aestivum [Anwar 2020]
- hOAT; Homo sapiens [Zhu 2020, Montioli 2017]
- L-ornithine:2-oxoacid aminotransferase; Homo sapiens, Cucurbita pepo, Oryza sativa, Nicotiana plumbaginifolia, Pisum sativum, Arabidopsis thaliana, Vigna aconitifolia [Stranska 2008]
- OAT; Rattus norvegicus, Mus musculus, Homo sapiens, Xenopus sp., Cucurbita pepo, Oryza sativa, Nicotiana plumbaginifolia, Pisum sativum, Arabidopsis thaliana, Vigna aconitifolia, Anacardium occidentale, Xenopus laevis, Corynebacterium glutamicum, Toxoplasma gondii, Geukensia demissa, Plasmodium falciparum, Bos taurus, Oryctolagus cuniculus, Salmo trutta, Triticum aestivum [Levillain 2004, Levillain 2007, Wang 2007, Ravikumar 2008, Ravi Kumar 2009, Stranska 2008, Ventura 2010, da Rocha 2012, Peng 2015, Hao 2016, Astegno 2017, Ginguay 2017, Anwar 2020, Zhu 2020, Liu 2019]
- Orn-AT; Homo sapiens [Markova 2005]
- ornithine amino transferase; Homo sapiens [Ravikumar 2008]
- ornithine aminotransferase; Mus musculus, Homo sapiens, Rattus norvegicus, Toxoplasma gondii [Levillain 2007, Markova 2005, Ravi Kumar 2009, Ventura 2010, Astegno 2017, Zhu 2020, Liu 2019]
- ornithine delta aminotransferase; Triticum aestivum [Anwar 2020]
- ornithine delta-amino transferase; Homo sapiens, Xenopus sp. [Wang 2007]
- ornithine delta-aminotransferase; Homo sapiens, Cucurbita pepo, Oryza sativa, Nicotiana plumbaginifolia, Pisum sativum, Arabidopsis thaliana, Vigna aconitifolia, Plasmodium falciparum, Nicotiana benthamiana, Geukensia demissa, Mus musculus, Rattus norvegicus, Bos taurus, Oryctolagus cuniculus, Salmo trutta [Stranska 2008, Jortzik 2010, Senthil-Kumar 2012, Ginguay 2017, Montioli 2017]
- ornithine delta-transaminase; Pisum sativum, Vigna aconitifolia, Geukensia demissa, Homo sapiens, Mus musculus, Rattus norvegicus, Plasmodium falciparum, Bos taurus, Oryctolagus cuniculus, Salmo trutta [Ginguay 2017]
- ornithine transaminase; Acetoanaerobium sticklandii [Fonknechten 2009]
- ornithine-delta-aminotransferase; Pisum sativum [Stranska 2010]
- ornithine: 2-oxo-glutarate aminotransferase; Homo sapiens [Montioli 2017]
- PsOAT; Pisum sativum [Stranska 2010]
- RocD; Mycobacterium tuberculosis [Hampel 2015]
- TaOAT; Triticum aestivum [Anwar 2020]
- TaOAT-5AL; Triticum aestivum [Anwar 2020]
- TaOAT-5B; Triticum aestivum [Anwar 2020]
- TaOAT-5BL; Triticum aestivum [Anwar 2020]
- TaOAT-5DL; Triticum aestivum [Anwar 2020]
- TaOAT-AL-2; Triticum aestivum [Anwar 2020]
- TgOAT; Toxoplasma gondii [Astegno 2017]

References:
[Strecker 1965] Strecker, H.J. Purification and properties of rat liver ornithine DELTA-transaminase (1965), J. Biol. Chem., 240, 1225-1230.
[Sharma 1988] Sharma, V.; Katiyar, J.C.; Ghatak, S.; Shukla, O.P. Ornithine aminotransferase of hookworm parasites (1988), Indian J. Parasitol., 12, 237-242.
[Park 1985] Park, K.S. Characterization of bovine liver ornithine aminotransferase (1985), Han'guk Saenghwa Hak Hoe Chi, 18, 351-360.
[Kim 1985] Kim, G.S.; Park, J.O.; Park, K.S. Studies on the ornithine aminotransferase from chicken liver (1985), Han'guk Saenghwa Hak Hoe Chi, 18, 109-115.
[Shiono 1981] Shiono, T.; Hayasaka, S.; Mizuno, K. Partial purification and certain properties of ornithine ketoacid aminotransferases in the ciliary body and iris and the retinal pigment epithelium of the bovine eye (1981), Exp. Eye Res., 32, 475-490.
[Yasuda 1980a] Yasuda, M.; Toyama, S.; Yonaha, K.; Soda, K. Purification and crystallization of L-ornithine:ALPHA-ketoglutarate DELTA-aminotransferase from Corynebacterium sepedonicum (1980), Bull. Inst. Chem. Res., 58, 366-370.
[Goldberg 1980] Goldberg, M.; Flescher, E.; Gold, D.; Lengy, J. Ornithine-DELTA-transaminase from the liver fluke, Fasciola hepatica and the blood fluke, Schistosoma mansoni: a comparative study (1980), Comp. Biochem. Physiol. B, 65, 605-613.
[Goldberg 1979] Goldberg, M.; Flescher, E.; Lengy, J. Schistosoma mansoni: partial purification and properties of ornithine-delta-transaminase (1979), Exp. Parasitol., 47, 333-341.
[Lu 1975] Lu, T.S.; Mazelis, M. L-ornithine 2-oxoacid aminotransferase from squash (Curcubita pepo) cotyledons. Purification and properties (1975), Plant Physiol., 55, 502-506.
[Peraino 1972] Peraino, C. Functional properties of ornithine-ketoacid aminotransferase from rat liver (1972), Biochim. Biophys. Acta, 289, 117-127.
[Stevens 1973] Stevens, L.; Heaton, A. Induction, partial purification and properties of ornithine transaminase from Aspergillus nidulans (1973), Biochem. Soc. Trans., 1, 749-751.
[Yasuda 1979] Yasuda, M.; Misono, H.; Soda, K.; Yonaha, K.; Toyama, S. Purification and crystallization of L-ornithine:alpha-ketoglutarate delta-aminotransferase from Bacillus sphaericus (1979), FEBS Lett., 105, 209-212.
[Yasuda 1980b] Yasuda, M.; Toyama, S.; Rando, R.R.; Esaki, N.; Tanizawa, K.; Soda, K. Irreversible inactivation of L-ornithine: ALPHA-ketoglutarate DELTA-aminotransferase by gabaculine (1980), Agric. Biol. Chem., 44, 3005-3006.
[Daune 1988] Daune, G.; Gerhart, F.; Seiler, N. 5-Fluoromethylornithine, an irreversible and specific inhibitor of L-ornithine:2-oxo-acid aminotransferase (1988), Biochem. J., 253, 481-488.
[Matsuzawa 1974] Matsuzawa, T. Characteristics of the inhibition of ornithine-delta-aminotransferase by branched-chain amino acids (1974), J. Biochem., 75, 601-609.
[Marcovic-Housley 1987] Marcovic-Housley, Z.; Kania, M.; Lustig, A.; Vincent, M.G.; Jansonius, J.N.; John, R.A. Quaternary structure of ornithine aminotransferase in solution and preliminary crystallographic data (1987), Eur. J. Biochem., 162, 345-350.
[Boernke 1981] Boernke, W.E.; Stevens, F.J.; Peraino, C. Effects of self-association of ornithine aminotransferase on its physicochemical characteristics (1981), Biochemistry, 20, 115-121.
[Rosenthal 1990] Rosenthal, G.A.; Dahlman, D.L. Interaction of L-canaline with ornithine aminotransferase of the tobacco hornworm, Manduca sexta (Sphingidae) (1990), J. Biol. Chem., 265, 868-873.
[Ohura 1982] Ohura, T.; Kominami, E.; Tada, K.; Katunuma, N. Crystallization and properties of human liver ornithine aminotransferase (1982), J. Biochem., 92, 1785-1792.
[Kalita 1976] Kalita, C.; Kerman, J.D.; Strecker, H.J. Preparation and properties of ornithine-oxo-acid aminotransferase of rat kidney. Comparison with the liver enzyme (1976), Biochim. Biophys. Acta, 429, 780-797.
[Burcham 1988] Burcham, J.M.; Giometti, C.S.; Tollaksen, S.L.; Peraino, C. Comparison of rat and mouse ornithine aminotransferase with respect to molecular properties and regulation of synthesis (1988), Arch. Biochem. Biophys., 262, 501-507.
[Kito 1978] Kito, K.; Sanada, Y.; Katunuma, N. Mode of inhibition of ornithine aminotransferase by L-canaline (1978), J. Biochem., 83, 201-206.
[Gafan 2001] Gafan, C.; Wilson, J.; Berger, L.C.; Berger, B.J. Characterization of the ornithine aminotransferase from Plasmodium falciparum (2001), Mol. Biochem. Parasitol., 118, 1-10.
[Jhee 1995] Jhee, K.H.; Yoshimura, T.; Esaki, N.; Yonaha, K.; Soda, K. Thermostable ornithine aminotransferase from Bacillus sp. YM-2: purification and characterization (1995), J. Biochem., 118, 101-108.
[Lim 1998] Lim, S.N.; Rho, H.W.; Park, J.W.; Jhee, E.C.; Kim, J.S.; Kim, H.R. A variant of ornithine aminotransferase from mouse small intestine (1998), Exp. Mol. Med., 30, 131-135.
[Madan 2000] Madan, S.; Nainawatee, H.S. Properties of partially purified leaf ornithine aminotransferase of Brassica juncea under salt stress (2000), Acta Physiol. Plant., 22, 444-450.
[Shah 1997] Shah, S.A.; Shen, B.W.; Brunger, A.T. Human ornithine aminotransferase complexed with L-canaline and gabaculine: structural basis for substrate recognition (1997), Structure, 5, 1067-1075.
[Shen 1998] Shen, B.W.; Hennig, M.; Hohenester, E.; Jansonius, J.N.; Schirmer, T. Crystal structure of human recombinant ornithine aminotransferase (1998), J. Mol. Biol., 277, 81-102.
[Storici 1999] Storici, P.; Capitani, G.; Muller, R.; Schirmer, T.; Jansonius, J.N. Crystal structure of human ornithine aminotransferase complexed with the highly specific and potent inhibitor 5-fluoromethylornithine (1999), J. Mol. Biol., 285, 297-309.
[Levillain 2004] Levillain, O.; Hus-Citharel, A.; Garvi, S.; Peyrol, S.; Reymond, I.; Mutin, M.; Morel, F. Ornithine metabolism in male and female rat kidney: mitochondrial expression of ornithine aminotransferase and arginase II (2004), Am. J. Physiol. Renal. Physiol., 286, F727-738.
[Levillain 2005] Levillain, O.; Diaz, J.J.; Blanchard, O.; Dechaud, H. Testosterone down-regulates ornithine aminotransferase gene and up-regulates arginase II and ornithine decarboxylase genes for polyamines synthesis in the murine kidney (2005), Endocrinology, 146, 950-959.
[Wu 2005] Wu, L.; Fan, Z.; Guo, L.; Li, Y.; Chen, Z.L.; Qu, L.J. Over-expression of the bacterial nhaA gene in rice enhances salt and drought tolerance (2005), Plant Sci., 168, 297-302.
[Ohkubo 2005] Ohkubo, Y.; Ueta, A.; Ito, T.; Sumi, S.; Yamada, M.; Ozawa, K.; Togari, H. Vitamin B6-responsive ornithine aminotransferase deficiency with a novel mutation G237D (2005), Tohoku J. Exp. Med., 205, 335-342.
[Levillain 2007] Levillain, O.; Ventura, G.; Dechaud, H.; Hobeika, M.; Meseguer, A.; Moinard, C.; Cynober, L. Sex-differential expression of ornithine aminotransferase in the mouse kidney (2007), Am. J. Physiol. Renal Physiol., 292, F1016-F1027.
[Markova 2005] Markova, M.; Peneff, C.; Hewlins, M.J.; Schirmer, T.; John, R.A. Determinants of substrate specificity in omega-aminotransferases (2005), J. Biol. Chem., 280, 36409-36416.
[Wang 2007] Wang, G.; Shang, L.; Burgett, A.W.; Harran, P.G.; Wang, X. Diazonamide toxins reveal an unexpected function for ornithine delta-amino transferase in mitotic cell division (2007), Proc. Natl. Acad. Sci. USA, 104, 2068-2073.
[Ventura 2009] Ventura, G.; De Bandt, J.P.; Segaud, F.; Perret, C.; Robic, D.; Levillain, O.; Le Plenier, S.; Godard, C.; Cynober, L.; Moinard, C. Overexpression of ornithine aminotransferase: consequences on amino acid homeostasis (2009), Br. J. Nutr., 101, 843-851.
[Sekhar 2007] Sekhar, P.N.; Amrutha, R.N.; Sangam, S.; Verma, D.P.; Kishor, P.B. Biochemical characterization, homology modeling and docking studies of ornithine delta-aminotransferase - an important enzyme in proline biosynthesis of plants (2007), J. Mol. Graph. Model., 26, 709-719.
[Wagemaker 2007] Wagemaker, M.J.; Eastwood, D.C.; Welagen, J.; van der Drift, C.; Jetten, M.S.; Burton, K.; Van Griensven, L.J.; Op den Camp, H.J. The role of ornithine aminotransferase in fruiting body formation of the mushroom Agaricus bisporus (2007), Mycol. Res., 111, 909-918.
[Canas 2008] Canas, R.A.; Villalobos, D.P.; Diaz-Moreno, S.M.; Canovas, F.M.; Canton, F.R. Molecular and functional analyses support a role of Ornithine-delta-aminotransferase in the provision of glutamate for glutamine biosynthesis during pine germination (2008), Plant Physiol., 148, 77-88.
[Ravikumar 2008] Ravikumar, H.; Devaraju, K.; Shetty, K. Effect of pH on spectral characteristics of P5C-ninhydrin derivative: Application in the assay of ornithine amino transferase activity from tissue lysate (2008), Indian J. Clin. Biochem., 23, 117-122.
[Ravi Kumar 2009] Ravi Kumar, H.; Ananda, S.; Devaraju, K.; Prakash, B.; Sampath Kumar, S.; Suresh Babu, S.; Ramachandraswamy, N.; Puttaraju, H. A sensitive assay for ornithine amino transferase in rat brain mitochondria by ninhydrin method (2009), Indian J. Clin. Biochem., 24, 275-279.
[Fonknechten 2009] Fonknechten, N.; Perret, A.; Perchat, N.; Tricot, S.; Lechaplais, C.; Vallenet, D.; Vergne, C.; Zaparucha, A.; Le Paslier, D.; Weissenbach, J.; Salanoubat, M. A conserved gene cluster rules anaerobic oxidative degradation of L-ornithine (2009), J. Bacteriol., 191, 3162-3167.
[Stranska 2008] Stranska, J.; Kopecny, D.; Tylichova, M.; Snegaroff, J.; Sebela, M. Ornithine delta-aminotransferase: An enzyme implicated in salt tolerance in higher plants (2008), Plant Signal. Behav., 3, 929-935.
[Ventura 2010] Ventura, G.; Moinard, C.; Segaud, F.; Le Plenier, S.; Cynober, L.; De Bandt, J.P. Adaptative response of nitrogen metabolism in early endotoxemia: role of ornithine aminotransferase (2010), Amino Acids, 39, 1417-1426.
[Stranska 2010] Stranska, J.; Tylichova, M.; Kopecny, D.; Snegaroff, J.; Sebela, M. Biochemical characterization of pea ornithine-delta-aminotransferase: substrate specificity and inhibition by di- and polyamines (2010), Biochimie, 92, 940-948.
[Jortzik 2010] Jortzik, E.; Fritz-Wolf, K.; Sturm, N.; Hipp, M.; Rahlfs, S.; Becker, K. Redox regulation of Plasmodium falciparum ornithine delta-aminotransferase (2010), J. Mol. Biol., 402, 445-459.
[da Rocha 2012] da Rocha, I.M.; Vitorello, V.A.; Silva, J.S.; Ferreira-Silva, S.L.; Viegas, R.A.; Silva, E.N.; Silveira, J.A. Exogenous ornithine is an effective precursor and the ?-ornithine amino transferase pathway contributes to proline accumulation under high N recycling in salt-stressed cashew leaves (2012), J. Plant Physiol., 169, 41-49.
[Senthil-Kumar 2012] Senthil-Kumar, M.; Mysore, K.S. Ornithine-delta-aminotransferase and proline dehydrogenase genes play a role in non-host disease resistance by regulating pyrroline-5-carboxylate metabolism-induced hypersensitive response (2012), Plant Cell Environ., 35, 1329-1343.
[Juncosa 2013] Juncosa, J.I.; Lee, H.; Silverman, R.B. Two continuous coupled assays for ornithine-delta-aminotransferase (2013), Anal. Biochem., 440, 145-149.
[da Silva 2013] da Silva, R.; Levillain, O.; Brosnan, J.T.; Araneda, S.; Brosnan, M.E. The effect of portacaval anastomosis on the expression of glutamine synthetase and ornithine aminotransferase in perivenous hepatocytes (2013), Can. J. Physiol. Pharmacol., 91, 362-368.
[Peng 2015] Peng, Y.; Cooper, S.K.; Li, Y.; Mei, J.M.; Qiu, S.; Borchert, G.L.; Donald, S.P.; Kung, H.F.; Phang, J.M. Ornithine-delta-aminotransferase inhibits neurogenesis during Xenopus embryonic development (2015), Invest. Ophthalmol. Vis. Sci., 56, 2486-2497.
[Hampel 2015] Hampel, A.; Huber, C.; Geffers, R.; Spona-Friedl, M.; Eisenreich, W.; Bange, F.C. Mycobacterium tuberculosis is a natural ornithine aminotransferase (rocD) mutant and depends on Rv2323c for growth on arginine (2015), PLoS ONE, 10, e0136914.
[Hao 2016] Hao, N.; Mu, J.; Hu, N.; Xu, S.; Shen, P.; Yan, M.; Li, Y.; Xu, L. Implication of ornithine acetyltransferase activity on L-ornithine production in Corynebacterium glutamicum (2016), Biotechnol. Appl. Biochem., 63, 15-21 .
[Astegno 2017] Astegno, A.; Maresi, E.; Bertoldi, M.; La Verde, V.; Paiardini, A.; Dominici, P. Unique substrate specificity of ornithine aminotransferase from Toxoplasma gondii (2017), Biochem. J., 474, 939-955 .
[Ginguay 2017] Ginguay, A.; Cynober, L.; Curis, E.; Nicolis, I. Ornithine aminotransferase, an important glutamate-metabolizing enzyme at the crossroads of multiple metabolic pathways (2017), Biology, 6, 18 .
[Anwar 2020] Anwar, A.; She, M.; Wang, K.; Ye, X. Cloning and molecular characterization of Triticum aestivum ornithine amino transferase (TaOAT) encoding genes (2020), BMC Plant Biol., 20, 187 .
[Montioli 2019] Montioli, R.; Paiardini, A.; Giardina, G.; Zanzoni, S.; Cutruzzola, F.; Cellini, B.; Borri Voltattorni, C. R180T variant of delta-ornithine aminotransferase associated with gyrate atrophy biochemical, computational, X-ray and NMR studies provide insight into its catalytic features (2019), FEBS J., 286, 2787-2798 .
[Zhu 2020] Zhu, W.; Doubleday, P.F.; Catlin, D.S.; Weerawarna, P.M.; Butrin, A.; Shen, S.; Wawrzak, Z.; Kelleher, N.L.; Liu, D.; Silverman, R.B. A remarkable difference that one fluorine atom confers on the mechanisms of inactivation of human ornithine aminotransferase by two cyclohexene analogues of gamma-aminobutyric Acid (2020), J. Am. Chem. Soc., 142, 4892-4903 .
[Liu 2019] Liu, Y.; Wu, L.; Li, K.; Liu, F.; Wang, L.; Zhang, D.; Zhou, J.; Ma, X.; Wang, S.; Yang, S. Ornithine aminotransferase promoted the proliferation and metastasis of non-small cell lung cancer via upregulation of miR-21 (2019), J. Cell. Physiol., 234, 12828-12838 .
[Montioli 2017] Montioli, R.; Zamparelli, C.; Borri Voltattorni, C.; Cellini, B. Oligomeric state and thermal stability of apo- and holo-human ornithine delta-aminotransferase (2017), Protein J., 36, 174-185 .